Organism: Pelodiscus sinensis japonicus (Chinese soft-shelled turtle)

Sub-pathway: (S)-lactate from pyruvate
Step 1 of 1: L-lactate dehydrogenase A chain, gene LDHA, UniProt Q98SL0, EC 1.1.1.27
  (S)-lactate + NAD(+) <=> pyruvate + NADH + H(+) [RHEA:23444]
  Location: Cytoplasm
  Function: Interconverts simultaneously and stereospecifically pyruvate and lactate with concomitant interconversion of NADH and NAD(+).
  Evidence for the pathway: by similarity
Step 1 of 1: L-lactate dehydrogenase B chain, gene LDHB, UniProt Q98SK9, EC 1.1.1.27
  (S)-lactate + NAD(+) <=> pyruvate + NADH + H(+) [RHEA:23444]
  Location: Cytoplasm
  Function: Interconverts simultaneously and stereospecifically pyruvate and lactate with concomitant interconversion of NADH and NAD(+).
  Evidence for the pathway: by similarity

Pathway: pyruvate fermentation to lactate (fermentation) in Pelodiscus sinensis japonicus (Chinese soft-shelled turtle).
